Olfr788 (MGI:MGI:3030622)
Organism: Mus musculus
Type: Gene Ontology causal activity model

Annotated activities:
- Or6c3 acts causally upstream of or within G protein-coupled receptor signaling pathway [sequence alignment: PMID 14611657]
- Or6c3 acts causally upstream of or within sensory perception of smell [sequence alignment: PMID 14611657]
- Or6c3 has olfactory receptor activity [sequence alignment: PMID 14611657]
Other statements:
- Or6c3 (located in membrane) [sequence alignment: PMID 14611657]